Caption: Biosynthetic pathway suggested for the analyzed flavonoids and chalcones.
Paper: Distribution of Flavonoids and Cyclohexenyl Chalcone Derivatives in Conventional Propagated and In Vitro-Derived Field-Grown Boesenbergia rotunda (L.) Mansf. Boon Chin Tan, et al. Evid Based Complement Alternat Med. 2015;2015:451870. PMC4391327, F4
Pathway figure: Biosynthetic pathway suggested for the analyzed flavonoids and chalcones
